Organism: Azotobacter vinelandii (strain DJ / ATCC BAA-1303)

Sub-pathway: L-valine from pyruvate
Step 2 of 4: Ketol-acid reductoisomerase (NADP(+)), gene ilvC (Avin_42500), UniProt C1DFH7, EC 1.1.1.86
  (2R)-2,3-dihydroxy-3-methylbutanoate + NADP(+) = (2S)-2-acetolactate + NADPH + H(+) [RHEA:22068]
  (2R,3R)-2,3-dihydroxy-3-methylpentanoate + NADP(+) = (S)-2-ethyl-2-hydroxy-3-oxobutanoate + NADPH + H(+) [RHEA:13493]
  Cofactors: Mg(2+)
  Function: Involved in the biosynthesis of branched-chain amino acids (BCAA). Catalyzes an alkyl-migration followed by a ketol-acid reduction of (S)-2-acetolactate (S2AL) to yield (R)-2,3-dihydroxy-isovalerate. In the isomerase reaction, S2AL is rearranged via a Mg-dependent methyl migration to produce 3-hydroxy-3-methyl-2-ketobutyrate (HMKB). In the reductase reaction, this 2-ketoacid undergoes a metal-dependent reduction by NADPH to yield (R)-2,3-dihydroxy-isovalerate.
  Evidence for the pathway: by sequence model
Step 3 of 4: Dihydroxy-acid dehydratase, gene ilvD (Avin_03310), UniProt C1DI94, EC 4.2.1.9
  (2R)-2,3-dihydroxy-3-methylbutanoate => 3-methyl-2-oxobutanoate + H2O [RHEA:24809]
  (2R,3R)-2,3-dihydroxy-3-methylpentanoate => (S)-3-methyl-2-oxopentanoate + H2O [RHEA:27694]
  Cofactors: [2Fe-2S] cluster, Mg(2+)
  Function: Functions in the biosynthesis of branched-chain amino acids. Catalyzes the dehydration of (2R,3R)-2,3-dihydroxy-3-methylpentanoate (2,3-dihydroxy-3-methylvalerate) into 2-oxo-3-methylpentanoate (2-oxo-3-methylvalerate) and of (2R)-2,3-dihydroxy-3-methylbutanoate (2,3-dihydroxyisovalerate) into 2-oxo-3-methylbutanoate (2-oxoisovalerate), the penultimate precursor to L-isoleucine and L-valine, respectively.
  Evidence for the pathway: by sequence model

Pathway: L-valine biosynthesis (amino-acid biosynthesis) in Azotobacter vinelandii (strain DJ / ATCC BAA-1303).
